30S ribosomal protein S18 (rpsR, b4202, UniProt P0A7T7)

Organism: Escherichia coli K-12 MG1655
General function: translation
Specific function: Binds as a heterodimer with protein S6 to the central domain of the 16S rRNA, where it helps stabilize the platform of the 30S subunit.

Gene Ontology
Function: cytosolic small ribosomal subunit; mRNA 5'-UTR binding; small ribosomal subunit rRNA binding; structural constituent of ribosome; translation